Benzoate (anaerobic) degradation pathway (EAWAG Biocatalysis/Biodegradation Database)

(Anaerobic)
Benzoate (or benzoyl-CoA) is the most common intermediate in anaerobic metabolism of aromatic compounds. In the absence of molecular oxygen, the aromatic ring is first reduced prior to ring cleavage. Benzoate is activated to benzoyl-CoA. Dearomatization of the benzene ring is occurs upon a 2 electron reduction of benzoyl-CoA to cyclohex-diene-1-carboxyl-CoA. For subsequent oxidation of cyclohex-diene-1-carboxyl-CoA to 3-hydroxypimelyl-CoA, two metabolic routes are currently discussed, one which involves cyclohex-1-ene-1-carboxyl-CoA as intermediate and another which involves 6-hydroxy-cyclohex-1-ene-1-carboxyl-CoA. For more specific information, see Harwood and Gibson (1998) and Koch et al (1993). Most studies of anaerobic benzoate degradation have been carried out with the phototrophic bacterium Rhodopseudomonas palustris and with two denitrifying species, Thauera aromatica K172 and Azoarcus evansii (formerly Pseudomonas sp. strain K 172 and KB 740, respectively).
Activities of cyclohex-1-ene-1-carboxyl-CoA hydratase, 2-hydroxycyclohexane-1-carboxyl-CoA dehydrogenase and 2-ketocyclohexane-1-carboxyl-CoA hydrolase were not demonstrated directly. The left side of the reactions from 6-Hydroxycyclohex-1-ene-1-carboxyl-CoA to 3-Hydroxypimelyl-CoA is proposed and has not been identified experimentally. The Pimelyl-CoA degradation from Pimelyl-CoA to Acetyl-CoA is also proposed and most of the enzymes of this sequence do not appear to have been directly assayed.
This page shows only anaerobic pathway of benzoate degradation. Its aerobic degradation is documented elsewhere in the UM-BBD.
Organisms known to start this pathway: Azoarcus evansii; Rhodopseudomonas palustris; Thauera aromatica K172.

Reactions in order from the starting compound:
1. cyclohex-1-ene-1-carboxyl-CoA hydratase (EC 4.2.1.-): Cyclohex-1-ene-1-carboxyl-CoA (CC(C)(COP(O)(=O)OP(O)(=O)OC[C@H]1O[C@H]([C@H](O)[C@@H]1OP(O)(O)=O)n1cnc2c(N)ncnc12)[C@@H](O)C(=O)NCCC(=O)NCCSC(=O)C1=CCCCC1) + H2O => 2-Hydroxycyclohexane-1-carboxyl-CoA (CC(C)(COP(O)(=O)OP(O)(=O)OCC1OC(C(O)C1OP(O)(O)=O)n1cnc2c(N)ncnc12)C(O)C(=O)NCCC(=O)NCCSC(=O)C1CCCCC1O); rule bt0021: 1-Oxo 2- or 3-ene derivative to 1-Oxo-3-hydroxy derivative; reference: Koch J, Eisenreich W, Bacher A, Fuchs G. Eur J Biochem (1993) 211(3): 649-61.
2. acetoacetyl-CoA thiolase (EC 2.3.1.9): Acetoacetyl-CoA (CC(=O)CC(=O)SCCNC(=O)CCNC(=O)[C@H](O)C(C)(C)COP(O)(=O)OP(O)(=O)OC[C@H]1O[C@H]([C@H](O)[C@@H]1OP(O)(O)=O)n1cnc2c(N)ncnc12) + Coenzyme A (CC(C)(COP(O)(=O)OP(O)(=O)OC[C@H]1O[C@H]([C@H](O)[C@@H]1OP(O)(O)=O)n1cnc2c(N)ncnc12)[C@@H](O)C(=O)NCCC(=O)NCCS) => Acetyl-CoA (CC(=O)SCCNC(=O)CCNC(=O)C(O)C(C)(C)COP(O)(=O)OP(O)(=O)OCC1OC(C(O)C1OP(O)(O)=O)n1cnc2c(N)ncnc12) + Acetyl-CoA; rule bt0161: 3-Ketoacetyl-CoA derivative to CoA thioester + Acetyl-CoA; reference: Hiser L, Basson ME, Rine J. J Biol Chem (1994) 269(50): 31383-9.
3. terephthalate decarboxylase (EC 4.1.1.-): Terephthalate ([O-]C(=O)c1ccc(cc1)C([O-])=O) + H2O => Benzoate ([O-]C(=O)c1ccccc1) + HCO3-; rule bt0051: 2- or 3- substituted Carboxylate to RH + CO2; reference: Kleerebezem R, Hulshoff Pol LW, Lettinga G. Appl Environ Microbiol (1999) 65(3): 1161-7.
4. no enzyme named: Cyclohex-2,5-diene-1-carboxyl-CoA (CC(C)(COP(O)(=O)OP(O)(=O)OC[C@H]1O[C@H]([C@H](O)[C@@H]1OP(O)(O)=O)n1cnc2c(N)ncnc12)[C@@H](O)C(=O)NCCC(=O)NCCSC(=O)C1C=CCC=C1) => Cyclohex-1,5-diene-1-carboxyl-CoA (CC(C)(COP(O)(=O)OP(O)(=O)OCC1OC(C(O)C1OP(O)(O)=O)n1cnc2c(N)ncnc12)C(O)C(=O)NCCC(=O)NCCSC(=O)C1=CCCC=C1); reference: Boll M, Fuchs G. Eur J Biochem (1995) 234(3): 921-33.
5. no enzyme named: Cyclohex-1,4-diene-1-carboxyl-CoA (CC(C)(COP(O)(=O)OP(O)(=O)OC[C@H]1O[C@H]([C@H](O)[C@@H]1OP(O)(O)=O)n1cnc2c(N)ncnc12)[C@@H](O)C(=O)NCCC(=O)NCCSC(=O)C1=CCC=CC1) => Cyclohex-1,5-diene-1-carboxyl-CoA (CC(C)(COP(O)(=O)OP(O)(=O)OCC1OC(C(O)C1OP(O)(O)=O)n1cnc2c(N)ncnc12)C(O)C(=O)NCCC(=O)NCCSC(=O)C1=CCCC=C1); reference: Boll M, Fuchs G. Eur J Biochem (1995) 234(3): 921-33.
6. 2-hydroxycyclohexane-1-carboxyl-CoA dehydrogenase (EC 1.1.-.-): 2-Hydroxycyclohexane-1-carboxyl-CoA (CC(C)(COP(O)(=O)OP(O)(=O)OCC1OC(C(O)C1OP(O)(O)=O)n1cnc2c(N)ncnc12)C(O)C(=O)NCCC(=O)NCCSC(=O)C1CCCCC1O) => 2-Ketocyclohexane-1-carboxyl-CoA (CC(C)(COP(O)(=O)OP(O)(=O)OCC1OC(C(O)C1OP(O)(O)=O)n1cnc2c(N)ncnc12)C(O)C(=O)NCCC(=O)NCCSC(=O)C1CCCCC1=O) + 2H+ + 2e-; rule bt0002: secondary Alcohol to Ketone; reference: Harwood CS, Gibson J. J Bacteriol (1997) 179(2): 301-9.
7. benzoate-CoA ligase (EC 6.2.1.25): Benzoate ([O-]C(=O)c1ccccc1) + ATP + CoASH => Benzoyl-CoA (CC(C)(COP(O)(=O)OP(O)(=O)OCC1OC(C(O)C1OP(O)(O)=O)n1cnc2c(N)ncnc12)C(O)C(=O)NCCC(=O)NCCSC(=O)c1ccccc1) + AMP + 2Pi; reference: Egland PG, Gibson J, Harwood CS. J Bacteriol (1995) 177(22): 6545-51.
8. dienoyl-CoA hydratase (EC 4.2.1.100): Cyclohex-1,5-diene-1-carboxyl-CoA (CC(C)(COP(O)(=O)OP(O)(=O)OCC1OC(C(O)C1OP(O)(O)=O)n1cnc2c(N)ncnc12)C(O)C(=O)NCCC(=O)NCCSC(=O)C1=CCCC=C1) + H2O => 6-Hydroxycyclohex-1-ene-1-carboxyl-CoA (CC(C)(COP(O)(=O)OP(O)(=O)OCC1OC(C(O)C1OP(O)(O)=O)n1cnc2c(N)ncnc12)C(O)C(=O)NCCC(=O)NCCSC(=O)C1=CCCCC1O); rule bt0021: 1-Oxo 2- or 3-ene derivative to 1-Oxo-3-hydroxy derivative; reference: Harwood CS, Gibson J. J Bacteriol (1997) 179(2): 301-9.
9. 2-ketocyclohexane-1-carboxyl-CoA hydrolase (EC 3.7.1.-): 2-Ketocyclohexane-1-carboxyl-CoA (CC(C)(COP(O)(=O)OP(O)(=O)OCC1OC(C(O)C1OP(O)(O)=O)n1cnc2c(N)ncnc12)C(O)C(=O)NCCC(=O)NCCSC(=O)C1CCCCC1=O) + H2O => Pimeloyl-CoA (CC(C)(COP(O)(=O)OP(O)(=O)OCC1OC(C(O)C1OP(O)(O)=O)n1cnc2c(N)ncnc12)C(O)C(=O)NCCC(=O)NCCSC(=O)CCCCCC([O-])=O); rule bt0373: 1,3-Diketone to Ketone + Carboxylate; reference: Gallus C, Schink B. Microbiology (1994) 140 ( Pt 2): 409-16.
10. benzoyl-CoA reductase (EC 1.3.7.8): Benzoyl-CoA (CC(C)(COP(O)(=O)OP(O)(=O)OCC1OC(C(O)C1OP(O)(O)=O)n1cnc2c(N)ncnc12)C(O)C(=O)NCCC(=O)NCCSC(=O)c1ccccc1) + 2ATP + 2H2O + reduced ferridoxin => Cyclohex-1,5-diene-1-carboxyl-CoA (CC(C)(COP(O)(=O)OP(O)(=O)OCC1OC(C(O)C1OP(O)(O)=O)n1cnc2c(N)ncnc12)C(O)C(=O)NCCC(=O)NCCSC(=O)C1=CCCC=C1) + 2ADP + 2Pi + oxidized ferridoxin; rule bt0192: Benzoyl-CoA derivative to Cyclohex-1,5-diene-1-carboxy-CoA derivative; reference: Boll M, Fuchs G. Eur J Biochem (1995) 234(3): 921-33.
11. 6-hydroxycyclohex-1-ene-1-carboxyl-CoA hydratase (EC 4.2.1.-): 6-Hydroxycyclohex-1-ene-1-carboxyl-CoA (CC(C)(COP(O)(=O)OP(O)(=O)OCC1OC(C(O)C1OP(O)(O)=O)n1cnc2c(N)ncnc12)C(O)C(=O)NCCC(=O)NCCSC(=O)C1=CCCCC1O) + H2O => 2,6-Dihydroxycyclohexane-1-carboxyl-CoA (CC(C)(COP(O)(=O)OP(O)(=O)OCC1OC(C(O)C1OP(O)(O)=O)n1cnc2c(N)ncnc12)C(O)C(=O)NCCC(=O)NCCSC(=O)C1C(O)CCCC1O); rule bt0021: 1-Oxo 2- or 3-ene derivative to 1-Oxo-3-hydroxy derivative; reference: Harwood CS, Gibson J. J Bacteriol (1997) 179(2): 301-9.
12. pimeloyl-CoA dehydrogenase (EC 1.3.1.62): Pimeloyl-CoA (CC(C)(COP(O)(=O)OP(O)(=O)OCC1OC(C(O)C1OP(O)(O)=O)n1cnc2c(N)ncnc12)C(O)C(=O)NCCC(=O)NCCSC(=O)CCCCCC([O-])=O) + NAD+ => 2,3-Didehydro-pimeloyl-CoA (CC(C)(COP(O)(=O)OP(O)(=O)OC[C@H]1O[C@H]([C@H](O)[C@@H]1OP(O)(O)=O)n1cnc2c(N)ncnc12)[C@@H](O)C(=O)NCCC(=O)NCCSC(=O)\C=C\CCCC([O-])=O) + NADH + H+; rule bt0341: 2-Methyl or 2,3-unsubstituted-alkyl-CoA derivative to 2,3-Didehydroalkyl-CoA derivative; reference: Gallus C, Schink B. Microbiology (1994) 140 ( Pt 2): 409-16.
13. 2,6-dihydroxycyclohexane-1-carboxyl-CoA dehydrogenase (EC 1.1.-.-): 2,6-Dihydroxycyclohexane-1-carboxyl-CoA (CC(C)(COP(O)(=O)OP(O)(=O)OCC1OC(C(O)C1OP(O)(O)=O)n1cnc2c(N)ncnc12)C(O)C(=O)NCCC(=O)NCCSC(=O)C1C(O)CCCC1O) => 6-Oxo-2-hydroxycyclohexane-1-carboxyl-CoA (CC(C)(COP(O)(=O)OP(O)(=O)OCC1OC(C(O)C1OP(O)(O)=O)n1cnc2c(N)ncnc12)C(O)C(=O)NCCC(=O)NCCSC(=O)C1C(O)CCCC1=O) + 2H+ + 2e-; rule bt0002: secondary Alcohol to Ketone; reference: Harwood CS, Gibson J. J Bacteriol (1997) 179(2): 301-9.
14. enoyl-CoA hydratase (EC 4.2.1.17): 2,3-Didehydro-pimeloyl-CoA (CC(C)(COP(O)(=O)OP(O)(=O)OC[C@H]1O[C@H]([C@H](O)[C@@H]1OP(O)(O)=O)n1cnc2c(N)ncnc12)[C@@H](O)C(=O)NCCC(=O)NCCSC(=O)\C=C\CCCC([O-])=O) + H2O => 3-Hydroxypimelyl-CoA (CC(C)(COP(O)(=O)OP(O)(=O)OCC1OC(C(O)C1OP(O)(O)=O)n1cnc2c(N)ncnc12)C(O)C(=O)NCCC(=O)NCCSC(=O)CC(O)CCCC([O-])=O); rule bt0335: trans-D2-Enoyl-CoA to 3-Hydroxyacyl-CoA; reference: Harwood CS, Gibson J. J Bacteriol (1997) 179(2): 301-9.
15. 6-oxo-2-hydroxycyclohexane-1-carboxyl-CoA hydrolase (EC 3.7.1.-): 6-Oxo-2-hydroxycyclohexane-1-carboxyl-CoA (CC(C)(COP(O)(=O)OP(O)(=O)OCC1OC(C(O)C1OP(O)(O)=O)n1cnc2c(N)ncnc12)C(O)C(=O)NCCC(=O)NCCSC(=O)C1C(O)CCCC1=O) + H2O => 3-Hydroxypimelyl-CoA (CC(C)(COP(O)(=O)OP(O)(=O)OCC1OC(C(O)C1OP(O)(O)=O)n1cnc2c(N)ncnc12)C(O)C(=O)NCCC(=O)NCCSC(=O)CC(O)CCCC([O-])=O); rule bt0373: 1,3-Diketone to Ketone + Carboxylate; reference: Harwood CS, Gibson J. J Bacteriol (1997) 179(2): 301-9.
16. 3-hydroxypimeloyl-CoA dehydrogenase (EC 1.1.1.259): 3-Hydroxypimelyl-CoA (CC(C)(COP(O)(=O)OP(O)(=O)OCC1OC(C(O)C1OP(O)(O)=O)n1cnc2c(N)ncnc12)C(O)C(=O)NCCC(=O)NCCSC(=O)CC(O)CCCC([O-])=O) + NAD+ => 3-Ketopimelyl-CoA (CC(C)(COP(O)(=O)OP(O)(=O)OC[C@H]1O[C@H]([C@H](O)[C@@H]1OP(O)(O)=O)n1cnc2c(N)ncnc12)[C@@H](O)C(=O)NCCC(=O)NCCSC(=O)CC(=O)CCCC([O-])=O) + NADH + H+; rule bt0336: 3-Hydroxyacyl-CoA to 3-Ketoacyl-CoA; reference: Harwood CS, Gibson J. J Bacteriol (1997) 179(2): 301-9.
17. 3-ketopimelyl-CoA thiolase (EC 2.3.1.-): 3-Ketopimelyl-CoA (CC(C)(COP(O)(=O)OP(O)(=O)OC[C@H]1O[C@H]([C@H](O)[C@@H]1OP(O)(O)=O)n1cnc2c(N)ncnc12)[C@@H](O)C(=O)NCCC(=O)NCCSC(=O)CC(=O)CCCC([O-])=O) + CoA => Glutaryl-CoA (CC(C)(COP(O)(=O)OP(O)(=O)OC[C@H]1O[C@H]([C@H](O)[C@@H]1OP(O)(O)=O)n1cnc2c(N)ncnc12)[C@@H](O)C(=O)NCCC(=O)NCCSC(=O)CCCC([O-])=O) + Acetyl-CoA (CC(=O)SCCNC(=O)CCNC(=O)C(O)C(C)(C)COP(O)(=O)OP(O)(=O)OCC1OC(C(O)C1OP(O)(O)=O)n1cnc2c(N)ncnc12); rule bt0161: 3-Ketoacetyl-CoA derivative to CoA thioester + Acetyl-CoA; reference: Harwood CS, Gibson J. J Bacteriol (1997) 179(2): 301-9.
18. glutaryl-CoA dehydrogenase (EC 1.3.8.6): Glutaryl-CoA (CC(C)(COP(O)(=O)OP(O)(=O)OC[C@H]1O[C@H]([C@H](O)[C@@H]1OP(O)(O)=O)n1cnc2c(N)ncnc12)[C@@H](O)C(=O)NCCC(=O)NCCSC(=O)CCCC([O-])=O) + FAD => Glutaconyl-CoA (CC(C)(COP(O)(=O)OP(O)(=O)OC[C@H]1O[C@H]([C@H](O)[C@@H]1OP(O)(O)=O)n1cnc2c(N)ncnc12)[C@@H](O)C(=O)NCCC(=O)NCCSC(=O)\C=C\CC([O-])=O) + FADH2; rule bt0341: 2-Methyl or 2,3-unsubstituted-alkyl-CoA derivative to 2,3-Didehydroalkyl-CoA derivative; reference: Hartel U, Eckel E, Koch J, Fuchs G, Linder D, Buckel W. Arch Microbiol (1993) 159(2): 174-81.
19. glutaconyl-CoA decarboxylase (EC 4.1.1.70): Glutaconyl-CoA (CC(C)(COP(O)(=O)OP(O)(=O)OC[C@H]1O[C@H]([C@H](O)[C@@H]1OP(O)(O)=O)n1cnc2c(N)ncnc12)[C@@H](O)C(=O)NCCC(=O)NCCSC(=O)\C=C\CC([O-])=O) => Crotonoyl-CoA (C\C=C\C(=O)SCCNC(=O)CCNC(=O)[C@H](O)C(C)(C)COP(O)(=O)OP(O)(=O)OC[C@H]1O[C@H]([C@H](O)[C@@H]1OP(O)(O)=O)n1cnc2c(N)ncnc12) + CO2; rule bt0051: 2- or 3- substituted Carboxylate to RH + CO2; reference: Beatrix B, Bendrat K, Rospert S, Buckel W. Arch Microbiol (1990) 154(4): 362-9.
20. enoyl-CoA hydratase (EC 4.2.1.17): Crotonoyl-CoA (C\C=C\C(=O)SCCNC(=O)CCNC(=O)[C@H](O)C(C)(C)COP(O)(=O)OP(O)(=O)OC[C@H]1O[C@H]([C@H](O)[C@@H]1OP(O)(O)=O)n1cnc2c(N)ncnc12) + H2O => (3S)-3-Hydroxybutyryl-CoA (C[C@H](O)CC(=O)SCCNC(=O)CCNC(=O)[C@H](O)C(C)(C)COP(O)(=O)OP(O)(=O)OC[C@H]1O[C@H]([C@H](O)[C@@H]1OP(O)(O)=O)n1cnc2c(N)ncnc12); rule bt0335: trans-D2-Enoyl-CoA to 3-Hydroxyacyl-CoA; reference: Kurosawa T, Sato M, Yoshimura T, Jiang LL, Hashimoto T, Tohma M. Biol Pharm Bull (1997) 20(3): 295-7.
21. acetoacetyl-CoA reductase (EC 1.1.1.36): (3S)-3-Hydroxybutyryl-CoA (C[C@H](O)CC(=O)SCCNC(=O)CCNC(=O)[C@H](O)C(C)(C)COP(O)(=O)OP(O)(=O)OC[C@H]1O[C@H]([C@H](O)[C@@H]1OP(O)(O)=O)n1cnc2c(N)ncnc12) + NAD+ => Acetoacetyl-CoA (CC(=O)CC(=O)SCCNC(=O)CCNC(=O)[C@H](O)C(C)(C)COP(O)(=O)OP(O)(=O)OC[C@H]1O[C@H]([C@H](O)[C@@H]1OP(O)(O)=O)n1cnc2c(N)ncnc12) + NADH + H+; rule bt0336: 3-Hydroxyacyl-CoA to 3-Ketoacyl-CoA; reference: Shuto H, Fukui T, Saito T, Shirakura Y, Tomita K. Eur J Biochem (1981) 118(1): 53-9.
Shares reactions with the pathways: Benzoate; Cyclopropanecarboxylate; Phthalate Family.

Text map:
                                               terephthalate
                                               decarboxylase
                                    Benzoate <--------------- Terephthalate <----+
                                 Thauera aromatica K172                          |
                            Rhodopseudomonas palustris                           |
               from the          Azoarcus evansii                            from the
               Anaerobic Phenol        |                                     Phthalate Family
               Pathway        \        |                                     Pathway
                               \       |
                                \      | benzoate-CoA
                                 \     | ligase
         from the                 v    v                           from the
         Anaerobic Toluene -----> Benzoyl-CoA <----- Anaerobic Ethylbenzene
         Pathway                       |            and 2-Aminobenzoic acid
                                       | benzoyl-CoA               Pathways
                                       | reductase
                                       v
         Cyclohex-2,5-diene-   Cyclohex-1,5-diene-  Cyclohex-1,4-diene-
         1-carboxyl-CoA  <-->  1-carboxyl-CoA  <--> 1-carboxyl-CoA
                               /              \
          cyclohex-1,5-diene- /                \
              1-carboxyl-CoA /                  \
                  hydratase /                    \
                           v                      v
                6-Hydroxycyclohex-1-ene-       Cyclohex-1-ene-
                1-carboxyl-CoA                 1-carboxyl-CoA
                       |                             |
    6-hydroxycyclohex- |                             | cyclohex-1-ene-
  1-ene-1-carboxyl-CoA |                             | 1-carboxyl-CoA
             hydratase |                             | hydratase
                       v                             v
                2,6-Dihydroxycyclohexane-      2-Hydroxycyclohexane-
                1-carboxyl-CoA                 1-carboxyl-CoA
                       |                             |
   2,6-dihydroxycyclo- |                             | 2-hydroxycyclohexane-
 hexane-1-carboxyl-CoA |                             | 1-carboxyl-CoA
         dehydrogenase |                             | dehydrogenase
                       v                             v
                6-Oxo-2-hydroxycyclohexane-    2-Ketocyclohexane-
                1-carboxyl-CoA                 1-carboxyl-CoA
                       |                             |
 6-oxo-2-hydroxycyclo- |                             | 2-ketocyclohexane-
 hexane-1-carboxyl-CoA |                             | 1-carboxyl-CoA
             hydrolase |                             | hydrolase
                       |                             v
                       |                       Pimelyl-CoA
                       \                            /
                        \                          / pimelyl-CoA
                         \                        / dehydrogenase
                          \                      v
                           \         2,3-Didehydro-pimeloyl-CoA
                            \                  /
                             \                / enoyl-CoA
                              \              / hydratase
                               v            v
                            3-Hydroxypimelyl-CoA
                                      |
                                      | 3-hydroxypimelyl-CoA
                                      | dehydrogenase
                                      v
                              3-Ketopimelyl-CoA
                                      |
                                      | 3-ketopimelyl-CoA
                                      | thiolase
                                      v
                                 Glutaryl-CoA
                                      |
                                      | glutaryl-CoA
                                      | dehydrogenase
                                      v
                                Glutaconyl-CoA
                                      |
                                      | glutaconyl-CoA
                                      | decarboxylase
                                      v
                                Crotonoyl-CoA
                                      |
                                      | enoyl-CoA
                                      | hydratase
                                      v                       from the
                              3-Hydroxyacyl-CoA <------------ Cyclopropanecarboxylate
                                      |                       pathway
                                      | acetoacetyl-CoA
                                      | reductase
                                      v
                               Acetoacetyl-CoA
                                      |
                                      | acetoacetyl-CoA
                                      | thiolase
                                      v
                                 Acetyl-CoA
                                      |
                                      |
                                      |
                                      v
                                Intermediary
                              Metabolism (KEGG)